Reaction: glycolate (MNXM222) + NADP(+) (MNXM5) = O2 (MNXM735438) + NADPH (MNXM738702) + Fatty acid (MNXM739622)
Not balanced or not checked.

The same reaction in each source database:
- ModelSEED: NADPH + O2 + Fatty acid = NADP + omega-Hydroxy fatty acid

Names: cytochrome P450, CYP711 clan  [SP:A8HNR0_CHLRE]; R_R01348_c; cytochrome P450, CYP711 clan [SP:A8HNR0_CHLRE]

Source identifiers: ModelSEED rxn34302
MetaNetX MNXR180629
